Schematic overview of the Hippo signaling pathway
From gene to mechanics: a comprehensive insight into the mechanobiology of LMNA mutations in cardiomyopathy. R. J. A. Veltrop, et al. Cell Commun Signal. 2024;22(NA). PMC10976794, F2

A schematic overview of the Hippo signaling pathway. A The laminopathic cell experiences stress, and activate the canonical Hippo pathway, resulting in the YAP1-TEAD complex to drive the transcription of proliferative genes. During homeostasis, residue-phosphorylation generates a 14–3-3-protein binding site, causing cytoplasmic sequestration and marking them for proteasomal degradation, ultimately inhibiting YAP and WWTR1 (previously known as TAZ) activity and partial degradation of YAP1. Note that the 14–3-3 protein family is encoded by six genes (YWHAB, YWHAE, YWHAG, YWHAH, YWHAQ, YWHAZ, and SFN) B Single-cell RNA expression profiles of genes encoding crucial proteins of the Hippo pathway in selected myocardial cell types (source: Multi-Gene Single Cell Viewer from GTEx). While the displayed genes are considered to be involved in the Hippo pathway and laminopathy, only some of them show sufficient RNA expression in cardiac cells (e.g., see the difference between paralogues MST1 and STK3) and might have different involvement in cardiolaminopathy

Automatic matches of the figure's words to Homo sapiens gene names (unchecked): MST1, STK3, LATS2, LATS1, YAP1, TEAD2, TEAD1, MOB1B, MOB1A, SAV1, TEAD4, TEAD3, SFN, YWHAB, YWHAE, YWHAZ, ARC
